tomatidine galactoside (cpd33623) in ModelSEED biochemistry

formula C33H56NO7, charge 1, mass 577.8; SMILES C[C@H]1CC[C@]2([NH2+]C1)O[C@H]1C[C@H]3[C@@H]4CC[C@H]5C[C@@H](O[C@@H]6O[C@H](CO)[C@H](O)[C@H](O)[C@H]6O)CC[C@]5(C)[C@H]4CC[C@]3(C)[C@H]1[C@@H]2C; InChIKey JDRMNHOIHYWSFN-JFUMCEBXSA-O

MetaCyc CPD-18641

Formed in:
- H2O + gamma-tomatine <=> beta-D-Glucose + tomatidine galactoside (rxn58987)
- Tomatidine + UDP-D-galactopyranose <=> UDP + H+ + tomatidine galactoside (rxn60660)
Consumed in:
- UDP-glucose + tomatidine galactoside <=> UDP + H+ + gamma-tomatine (rxn57120)
- H2O + tomatidine galactoside <=> beta D-Galactose + Tomatidine (rxn60060)